Current model of the Fanconi anemia pathway
The Fanconi anemia pathway and ubiquitin. Céline Jacquemont, et al. BMC Biochem. 2007;8(Suppl 1):S10-S10. PMC2106361, F1

Current model of the Fanconi anemia pathway. (Adapted with modifications from “The molecular pathogenesis of Fanconi anemia: recent progress” Taniguchi T and D'Andrea AD. Blood, Jun 2006; 107: 4223 – 4233. []) Eight FA proteins (FANC-A, -B, -C, -E, -F, -G, -L and -M), a FANCM-interacting protein called FAAP24 and an unidentified factor (FAAP100) form a nuclear complex (the FA core complex) with E3 ubiquitin ligase activity. FANCL is the catalytic subunit of the complex and directly interacts with the E2 ubiquitin conjugating enzyme UBE2T through its PHD/RING domain. UBE2T can be inactivated by auto-monoubiquitylation on lysine 91 (K91), but is suggested to form a thioester intermediate with ubiquitin through it's catalytic cysteine 86 (C86) when taking part in the ubiquitylation of FANCD2 (see below). The FA core complex, BLM, RPA and topoisomerase IIIα form a larger super-complex called BRAFT. Note that for diagrammatic purposes the FA core complex is shown here interacting with the FAAP100 subunit, but in reality the quaternary structure of the BRAFT complex is unknown. In response to exogenous DNA damage, or during normal S phase progression, the FANCD2 protein is monoubiquitylated on lysine 561 (K561) in an FA core complex- and UBE2T-dependent manner. DNA damage-induced monoubiquitylation of FANCD2 also requires ATR and RPA. Monoubiquitylation of FANCD2 targets the protein into nuclear foci where it co-localizes with BRCA1, FANCD1/BRCA2, FANCN/PALB2, RAD51, FANCJ/BRIP1 and other proteins. At least some components of the FA core complex (FANCC, FANCE and FANCG) also form nuclear foci. All of these factors are required for cellular resistance to DNA crosslinking agents. Monoubiquitylation of PCNA on lysine 164 (K164) requires RAD6 as an E2 and RAD18 as an E3, but not the FA core complex. In turn, modification of PCNA causes recruitment of translesion synthesis (TLS) DNA polymerases at the site of stalled replication forks. USP1 deubiquitylates both PCNA and FANCD2, negatively regulating both the Fanconi anemia pathway and monoubiquitylation of PCNA.

Text mining of the figure suggests these Homo sapiens genes: FANCL, FANCE, FAAP24, FANCM, BLM, FANCA, FAAP100, FANCB, FANCF, FANCG, FANCC, ATR, FANCD2, BRCA1, PCNA, RAD18
Text mining of the figure suggests these Mus musculus genes: Fancl, Fance, Faap24, Fancm, Blm, Fanca, Faap100, Fancb, Fancf, Fancg, Fancc, fa, Atr, Fancd2, Brca1, Pcna, Rad18
